Regulon: LiuR regulon
Organism: Rhodospirillum centenum SW
Source: RegPrecise 3
Regulator type: Transcription factor
Regulation mode: repressor
Size: 9 genes in 3 operons
Method: comparative genomics reconstruction; positions are relative to the first gene's start codon
Biological process: Branched-chain amino acid degradation
Regulator family: MerR
Regulator locus tag: RC1_1949
Regulog: LiuR - Rhodospirillales

Regulated operons:
- etfB-etfA-RC1_4108-paaH. Sites: CTTTACGATTACGTAAAC at -263 (score 5.7); GATTACGTAAACGTAAAC at -257 (score 5.7). Genes: etfB (RC1_4110): Electron transfer flavoprotein, beta subunit; etfA (RC1_4109): Electron transfer flavoprotein, alpha subunit; RC1_4108: hypothetical protein; paaH (RC1_4107): 3-hydroxybutyryl-CoA dehydrogenase (EC 1.1.1.157).
- liuR-acdA-acdB-acdH. Sites: ACTTACCTTTACGTAAAC at -80 (score 5.3); CTTTACGTAAACGTAAAC at -74 (score 6.1). Genes: liuR (RC1_1949): Predicted transcriptional regulator LiuR of leucine degradation pathway, MerR family; acdA (RC1_1948): 3-ketoacyl-CoA thiolase (EC 2.3.1.16) @ Acetyl-CoA acetyltransferase (EC 2.3.1.9); acdB (RC1_1947): Enoyl-CoA hydratase (EC 4.2.1.17) / 3,2-trans-enoyl-CoA isomerase (EC 5.3.3.8) / 3-hydroxyacyl-CoA dehydrogenase (EC 1.1.1.35); acdH (RC1_1946): Acyl-CoA dehydrogenase (EC 1.3.99.3).
- RC1_2763. Sites: ATTTACCTTTACGTAAAG at -39 (score 5.6); CTTTACGTAAAGGTAACC at -33 (score 5.3). Genes: RC1_2763: alpha/beta hydrolase superfamily protein.
